Automatic matches of the figure's words to Homo sapiens gene names (unchecked): DDX3X, FADD, CASP8, NLRP3, DHX33, DHX9
Automatic matches of the figure's words to Mus musculus gene names (unchecked): Ddx3x, Fadd, Casp8, Nlrp3, Dhx33, Dhx9, Nlrp9b

Caption: Role of DEAD/H-box proteins in programmed cell death. DDX3X forms an anti-apoptotic complex with cIAP and GSK3 that blocks extrinsic apoptosis induced by ligands, such as TNF, TRAIL, and FASL binding to death receptors. Signals that induce apoptosis target DDX3X for caspase-8 (CASP8)-mediated degradation. Several DEAD/H-box proteins have been reported to drive pyroptosis—a pro-inflammatory programmed cell death pathway. DDX3X is critically important for the activation of the canonical NLRP3 inflammasome downstream of potassium ion efflux, as well as potassium-independent mechanisms. Another DEAD/H-box protein that is involved in triggering NLRP3 inflammasome activation is DHX33. DHX33 acts as a sensor of virus-derived dsRNA, and it activates the NLRP3 inflammasome. DHX9 is a sensor for rotavirus-derived dsRNA for activating the NLRP9b inflammasome. RIG-I (DDX58) itself can also act as an inflammasome sensor. Virus-derived RNA or 5′-triphosphate-containing RNA can trigger assembly of an inflammasome dependent on RIG-I, ASC, and CARD9.
Paper: DEAD/H-Box Helicases in Immunity, Inflammation, Cell Differentiation, and Cell Death and Disease. Parimal Samir, et al. Cells. 2022 May;11(10):1608. PMC9139286, F4
Pathway figure: DEAD/H-Box Helicases in Immunity, Inflammation, Cell Differentiation, and Cell Death and Disease
